Organism: Pseudomonas aeruginosa PAO1
Source: PAMDB

Proteins:
Dethiobiotin synthetase (bioD, PA0504); Biotin synthase (bioB, PA0500); Adenosylmethionine-8-amino-7-oxononanoate aminotransferase (bioA, PA0420)

Metabolites:
8-amino-7-oxononanoate; S-adenosyl-4-methylthio-2-oxobutanoate; S-adenosyl-L-methionine; biotin; 5%27-deoxyadenosine; L-methionine; ATP; 7,8-diaminopelargonate; CO2; H+; dethiobiotin; phosphate; ADP

Pathway: biotin biosynthesis from 8-amino-7-oxononanoate I (PWY0-1507)